Decreased, bicarbonate
Key event 1407, AOP-Wiki

Level of organisation: Tissue
Upstream events: Reduced, PTGS1 function
Downstream events: Reduced, mucosal defense

Part of:
- NSAID induced PTGS1 inactivation to gastric ulcer (AOP 227, as key event)